A KEGG ortholog group

## Reactions catalysed
* NAD+ + Glycine + [Protein]-L-cysteine <=> ADP-5-ethyl-4-methylthiazole-2-carboxylate + Nicotinamide + [Protein]-dehydroalanine + 3 H2O (R10685)

## Pathways
* Thiamine metabolism (map00730)
* Metabolic pathways (map01100)
* Biosynthesis of cofactors (map01240)

## Modules
* Thiamine biosynthesis, plants, AIR (+ NAD+) => TMP/thiamine/TPP (M00897)
* Thiamine biosynthesis, pyridoxal-5P => TMP/thiamine/TPP (M00898)

## Functional classification
* Enzymes > 2. Transferases > 2.4  Glycosyltransferases > 2.4.2  Pentosyltransferases > 2.4.2.60  this ortholog

This ortholog is cysteine-dependent adenosine diphosphate thiazole synthase.
KEGG ortholog K03146
Symbol: THI4, THI1
EC: 2.4.2.60

## Genes in model organisms
* Saccharomyces cerevisiae (budding yeast): THI4
* Arabidopsis thaliana (thale cress): THI1
* Schizosaccharomyces pombe (fission yeast): thi2
* Oryza sativa japonica (Japanese rice): 4343443

## Cross-references
* COG: COG1635

## References
* Chatterjee A et al. Saccharomyces cerevisiae THI4p is a suicide thiamine thiazole synthase. Nature 478:542-6 (2011) doi:10.1038/nature10503
